Organism: Cavia porcellus
Specific function: This is a receptor for the tachykinin neuropeptide neuromedin-K (neurokinin B). It is associated with G proteins that activate a phosphatidylinositol-calcium second messenger system.
Domains: 7tm_1 (PF00001)

Associated metabolites
Neurokinin B

Gene Ontology
Biological process: G-protein coupled receptor signaling pathway; cell surface receptor signaling pathway
Cellular component: integral to plasma membrane
Molecular function: transmembrane signaling receptor activity; tachykinin receptor activity

References
PMID 11864635, PMID 1315051, PMID 8947459

Protein: Neuromedin-K receptor (gene TACR3, UniProt P30098, HMDBP13977); also called NKR, NK-3 receptor, Neurokinin B receptor, Tachykinin receptor 3, NK-3R